Reaction: sulfur (MNXM1107418) + beta-D-glucose (MNXM1364060) + (indol-3-yl)acetonitrile (MNXM1746) + H(+) (MNXM1) + sulfate (MNXM58) = (Z)-glucobrassicin (MNXM1370102) + H2O (WATER)
Mass and charge balanced.
Compounds:
- sulfur (MNXM1107418; chebi:26833), S, charge 0, SMILES S
- beta-D-glucose (MNXM1364060; chebi:15903), C6H12O6, charge 0, SMILES OC[C@H]1O[C@@H](O)[C@H](O)[C@@H](O)[C@@H]1O
- (indol-3-yl)acetonitrile (MNXM1746; chebi:17566), C10H8N2, charge 0, SMILES N#CCC1=CNC2=C1C=CC=C2
- H(+) (MNXM1; mnx:PROTON), H, charge 1, SMILES [H+]
- sulfate (MNXM58; chebi:16189), O4S, charge -2, SMILES O=S(=O)([O-])[O-]
- (Z)-glucobrassicin (MNXM1370102; chebi:187898), C16H19N2O9S2, charge -1, SMILES O=S(=O)([O-])O/N=C(/CC1=CNC2=CC=CC=C12)S[C@@H]1O[C@H](CO)[C@@H](O)[C@H](O)[C@H]1O
- H2O (WATER; mnx:WATER), H2O, charge 0, SMILES [H]O[H]

The same reaction in each source database:
- ModelSEED: H2O + Glucobrassicin = Sulfate + H+ + S + beta-D-Glucose + 3-Indoleacetonitrile

Names: Thioglucoside glucohydrolase; R04094; thioglucosidase
EC numbers: 3.2.1.147 (thioglucosidase)
Source identifiers: ModelSEED rxn15446
MetaNetX MNXR173365
